Caption: (A) Schematic of evolution of the eukaryotes and their shikimate pathway genes using the bikont/unikont eukaryote root (, , ). Shikimate pathway genes are colored and are in the gene fusion order as indicated in panel B. Mitochondria and nuclear organelles are marked M and N, respectively. Apicoplastid organelles are illustrated as a red capsule, plastids are colored green, and plastids of secondary endosymbiotic origin are colored green with a red border. Secondary endosymbiotic events, hypothetical loss events, and horizontal gene transfers are labeled and are given an arrow to infer the direction and target of the gene transfer. Note that the shikimate pathway genes are localized in the cell only to reflect the likely associated origin, i.e., not to demonstrate genome localization or functional localization. For example, the arom pathway probably arose at a similar time as the eukaryotic cytoplasm, so it is drawn in the cytoplasm; the Plantae shikimate pathway is likely to have arisen at a similar time to the plastid endosymbiosis, so it is drawn associated with the plastid, although in several cases origin is not directly from the plastid progenitor genome. (B) Key for the color coding of the shikimate pathway genes and illustration of the alternative naming for each gene/enzyme. A brief outline of the metabolic pathway is given.
Paper: Evolutionary Origins of the Eukaryotic Shikimate Pathway: Gene Fusions, Horizontal Gene Transfer, and Endosymbiotic Replacements . Thomas A. Richards, et al. Eukaryot Cell. 2006 Sep;5(9):1517-1531. PMC1563581, F8
Pathway figure: Schematic of evolution of the eukaryotes and their shikimate pathway genes using the bikont/unikont eukaryote root (, , )
